# GLG1, glycogenin glucosyltransferase GLG1 (Saccharomyces cerevisiae S288c)

Lipid-related gene in the LIPID MAPS Proteome Database (LMP007168). Gene ID 853932. UniProt P36143.

Synonyms: -
Alternate names: glycogenin glucosyltransferase GLG1
EC Number: 2.4.1.186
Catalytic Activity: UDP-alpha-D-glucose + glycogenin = UDP + alpha-D-glucosylglycogenin.
Function: Self-glucosylating initiator of glycogen synthesis. Catalyzes the formation of a short alpha (1,4)-glucosyl chain covalently attached via a glucose 1-O-tyrosyl linkage to internal tyrosine residues. These chains act as primers for the elongation reaction catalyzed by glycogen synthase. Capable of transferring glucosyl residues to unbound acceptors such as free oligoglucans or oligoglucan derivatives. {ECO:0000269 PubMed:8524228, ECO:0000269 PubMed:8900126}.
Induction: Induced during the diauxic transition. {ECO:0000269 PubMed:10077186}.
Similarity: Belongs to the glycosyltransferase 8 family. Glycogenin subfamily. {ECO:0000305}.
BioCyc pathways: glycogen biosynthesis
Reactome pathways: Glucose metabolism; Glycogen breakdown (glycogenolysis); Glycogen synthesis
GO function: glycogenin glucosyltransferase activity (IGI)
GO process: glycogen biosynthetic process (IGI)
Domains: Glycosyl transferase, family 8; Nucleotide-diphospho-sugar transferases